EC 2.4.1.298: anthocyanidin 3-O-glucoside 5-O-glucosyltransferase

Reaction catalysed:
- an anthocyanidin 3-O-beta-D-glucoside + UDP-alpha-D-glucose = an anthocyanidin 3,5-di-O-beta-D-glucoside + UDP + 2 H(+)
Comments:
- Isolated from the plants Perilla frutescens var. crispa, Verbena hybrida, Dahlia variabilis and Gentiana triflora (clustered gentian).
- It will also act on anthocyanidin 3-O-(6-O-malonylglucoside) and is much less active with hydroxycinnamoylglucose derivatives.
- There is no activity in the absence of the 3-O-glucoside group.
Class: Transferases (EC 2.-.-.-) > Glycosyltransferases (EC 2.4.-.-) > Hexosyltransferases (EC 2.4.1.-)
Rhea reactions: an anthocyanidin 3-O-beta-D-glucoside + UDP-alpha-D-glucose = an anthocyanidin 3,5-di-O-beta-D-glucoside + UDP + 2 H(+) (RHEA:35423)
Pathways recorded on its proteins:
- Pigment biosynthesis; anthocyanin biosynthesis (4)

Swiss-Prot proteins (4 in 3 organisms):
- Gentiana triflora (Clustered gentian): 5GT7 (B2NID7)
- Perilla frutescens (Beefsteak mint) (Perilla ocymoides): PF3R4 (Q9ZR27), PF3R6 (Q9ZR26)
- Verbena hybrida (Garden vervain) (Verbena hortensis): HGT8 (Q9ZR25)
